Organism: Homo sapiens

Complexes listed under this subunit:
- [this subunit] x2 [PDB; PDB:5u9j]

Subunit: AIPL1